# allDC-ylbA

Organism: Escherichia coli K-12 MG1655
Source: RegulonDB 14.5
Location: 543261-546363, reverse strand
Promoter sequences: the transcription start is the capital letter

Genes in order:
1. allD (b0517): ureidoglycolate dehydrogenase
2. allC (b0516): allantoate amidohydrolase
3. allE (b0515): (S)-ureidoglycine aminohydrolase

Transcription units:
- allD, allC, allE, from promoter allDp (sigma70), start -48 from allD, sequence aataaattctaactatatttttttgcctgtctggatcacataatccagatattttccctgTatgttaattgcagtcatgct; activated by AllS-allantoin. Weak evidence, PMID 10601204.
